SBML model, repository sybila/biodivine-boolean-models: IL-1 Signaling (part 4 of 4)

Publication: PMID 21968890

The pro-inflammatory cytokines interleukin 1 (IL-1) and 6 (IL-6) are crucially involved in the regulation of a multitude of physiological processes, in particular coordinating the immune response upon bacterial infection and tissue injury. Both interleukins induce complex signalling cascades and trigger the production of mitogenic, pro-proliferative, anti-apoptotic, chemotactic, and pro-angiogenic factors thereby affecting the delicate balance between regenerationvs. invasive growth, tumourigenesis and metastasis. Moreover, several links to insulin resistance have been found within their associated signalling networks. Focusing on this from a systems biology perspective, we introduce comprehensive large-scale network models of IL-1 and IL-6 signalling which are based on a logical modelling approach and reflect the current biological knowledge. Theoretical network analysis enabled us to uncover general topological features and to make testable predictions on the stimulus-response behaviour of the networks. In this context, non-intuitive network-wide species dependencies as well as structures of regulatory feedback and feed-forward mechanisms could be characterised. By integrating high-throughput phosphoproteomic data from primary human hepatocytes we optimised the model structures to obtain models with high prediction accuracy for hepatocytes. Our model-based data analysis, for instance, suggested model modifications regarding (i) Akt contribution to IL-1-stimulated p38 MAPK activation and (ii) insignificant p38 MAPK activation in response to IL-6. In light of the presented results and in conjunction with the detailed model documentations, both models hold great potential for theoretical studies and practical applications.

- dum_cebp_cox2: level 1 if S_1 = 1 or S_66 = 1; otherwise 0
   inputs: cebpb (activates), cebpd (activates)
   Cebpb and Cepbd can each activate dum_cebp_cox2 [1].
- dum_ikkab_or_ikkbb_nemo_ikkb_a: level 1 if S_20 = 1 or S_117 = 1; otherwise 0
   inputs: ikkbb_nemo (activates), ikkab_nemo (activates)
   Ikkab_nemo or ikkabb_nemo can each independently activate dum_ikkab_or_ikkbb_nemp_ikkb_a [1].
- il1ra: level 1 if S_51 = 1 or S_83 = 1 and S_73 = 1; otherwise 0
   inputs: dum_cebp_il1ra (activates), nfkb (activates), sil1r12 (activates)
   Il1ra can be activated by the joint activity of nfkb and dum_cebp_il1ra or by sil1r12 [1].
- dum_tak1_tab_or_mekk3_ikkb_a: level 1 if S_6 = 1 and S_78 = 1 or S_94 = 1; otherwise 0
   inputs: mekk3 (activates), tak1_tab (activates), irak1_ub (activates)
   Dum_tak1_tab_or_mekk3_ikkb_a can be activated by the joint activity of tak1_tab and irak1_ub, or by mekk3 [1].
- ikkb_a: level 1 if S_31 = 1 and S_28 = 1; otherwise 0
   inputs: dum_ikkab_or_ikkbb_nemo_ikkb_a (activates), dum_tak1_tab_or_mekk3_ikkb_a (activates)
   Dum_ikkab_or_ikkbb_nemo_ikkb_a and dum_tak1_tab_or_mekk3_ikkb_a are both required for activation of ikkb_a [1].
- dum_il1_r1: level 1 if S_100 = 1 or S_88 = 1; otherwise 0
   inputs: il1a (activates), il1b (activates)
   Il1a and Il1b can each activate dum_il1_r1 [1].
- ccl2: level 1 if S_36 = 1 and S_11 = 1 and S_73 = 1 and S_114 = 1; otherwise 0
   inputs: ap1 (activates), cjun (activates), nfkb (activates), gsk3 (activates)
   Ap1, cJUN, GSK3 and NFKB are all required for ccl2 activation [1].
- ap1: level 1 if S_111 = 1 or S_8 = 1 or S_11 = 1; otherwise 0
   inputs: cjun (activates), cfos (activates), atf2 (activates)
   Ap-1 can be activated by atf2, cfos or cjun [1].
- hnf4a: level 1 if S_22 = 1 and S_54 = 1; otherwise 0
   inputs: ros (activates), nuc_p38 (activates)
   Nuc_p38 and ROS are both required for activation of hnf4a [1].
- pi3k: level 1 if S_92 = 1 or S_77 = 1; otherwise 0
   inputs: myd88 (activates), il1rc (activates)
   Il1rc or myd88 activates PI3K [1].
- upa: level 1 if S_36 = 1 and S_111 = 1; otherwise 0
   inputs: ap1 (activates), atf2 (activates)
   Ap1 and ATF2 are both required to activate uPA [1].
- irak4: level 1 if S_92 = 1 and not (S_112 = 1); otherwise 0
   inputs: myd88 (activates), smyd88 (inhibits)
   Irak4 is activated by myd88 and inactivated by smyd88. The inhibition of smyd88 is dominant over the activaiton by myd88 [1].
- elk1: level 1 if S_71 = 1 or S_55 = 1 or S_22 = 1; otherwise 0
   inputs: erk12 (activates), jnk (activates), nuc_p38 (activates)
   Elk1 can be activated by erk12, jnk or nuc_p38 [1].
- a20: level 1 if S_43 = 1; otherwise 0
   inputs: abin2 (activates)
   Abin2 activates A20 [1].
- ikkaa: level 1 if S_29 = 1; otherwise 0
   inputs: ikka (activates)
   IKKa activates IKKaa [1].
- dum_irak1_or_2_traf6_ub: level 1 if S_95 = 1 or S_110 = 1; otherwise 0
   inputs: irak2 (activates), irak1 (activates)
   Irak1 and Irak2 can each activate dum_irak1_or_2_traf6_ub [1].
- dum_mek3_or_4_or_6_nuc_p38: level 1 if S_74 = 1 or S_58 = 1 or S_89 = 1; otherwise 0
   inputs: mek6 (activates), mek4 (activates), mek3 (activates)
   Mek3, mek4 and mek6 can each activate dum_mek3_or_4_or_6_nuc_p38 [1].
- mek7: level 1 if S_94 = 1 or S_6 = 1; otherwise 0
   inputs: mekk3 (activates), tak1_tab (activates)
   Mek7 can be activated by mekk3 or tak1_tab [1].
- tdum_il1ra_ilr12: level 1 if S_30 = 1; otherwise 0
   inputs: il1ra (activates)
   il1ra activates tdum_il1ra_il12 [1].
- ikba_diss: level 1 if S_17 = 1; otherwise 0
   inputs: ikka_a (activates)
   IKKa activates ikba_diss [1].
- irak1c: level 1 if S_92 = 1 and S_57 = 1; otherwise 0
   inputs: myd88 (activates), tollip (activates)
   MyD88 and tollip are both required for activation of irak1c [1].
- tdum_cyt_p38_tak1_tab: level 1 if S_81 = 1; otherwise 0
   inputs: cyt_p38 (activates)
   cyt_p38 is activated by tdum_cyt_p38_tak1_tab [1].
- ros: level 1 if not (S_19 = 1 or S_73 = 1); otherwise 0
   inputs: nfkb (inhibits), inos (inhibits)
   iNOS and NFKB each deactivate ROS [1].
- jnk: level 1 if S_16 = 1 and not (S_67 = 1); otherwise 0
   inputs: mkp1 (inhibits), dum_mek4_or_7_jnk (activates)
   JNK is activated by dum_mek4_or_7_jnk. Mkp1 deactivates JNK and is dominant over dum_mek4_or_7_jnk [1].
- pro_il1b: level 1 if S_60 = 1 and S_11 = 1 and S_106 = 1 and S_73 = 1; otherwise 0
   inputs: dum_cebp_pro_il1b (activates), cjun (activates), ck2 (activates), nfkb (activates)
   cJUN, CK2, dum_cebp_pro_il1b, and NFKB are all required to activate pro_il1b [1].
- tollip: level 1 if S_77 = 1; otherwise 0
   inputs: il1rc (activates)
   il1rc activates tollip [1].
- mek4: level 1 if S_94 = 1 or S_6 = 1; otherwise 0
   inputs: mekk3 (activates), tak1_tab (activates)
   Mek4 can be activated by MEKK3 or Tak1_tab [1].
- il1r2: level 1 if S_63 = 1 and not (S_30 = 1); otherwise 0
   inputs: il1ra (inhibits), dum_il1_r2 (activates)
   Dum_il_r1 is an activator of il1r, while il1ra is an inhibitor of il1r1 and is dominant over the activator [1].
- dum_cebp_pro_il1b: level 1 if S_1 = 1 or S_66 = 1; otherwise 0
   inputs: cebpd (activates), cebpb (activates)
   Cebpb and Cepbd can each activate dum_cebp_pro_il1b [1].
- tdum_tpl2_degr_tp2: level 1 if S_3 = 1; otherwise 0
   inputs: tpl2_degr (activates)
   Tpl2_degr activates tdum_tpl2_degr_tp2 [1].
- dum_il1_r2: level 1 if S_100 = 1 or S_88 = 1; otherwise 0
   inputs: il1a (activates), il1b (activates)
   Il1a and Il1b can each activate dum_il1_r2 [1].
- hgf: level 1 if S_18 = 1 and S_39 = 1; otherwise 0
   inputs: pro_hgf (activates), upa (activates)
   HGF and uPA are both required for HGF activation [1].
- hsp27_ps: level 1 if S_101 = 1; otherwise 0
   inputs: mk2 (activates)
   MK2 activates hsp27_ps [1].
- cebpb: level 1 if S_22 = 1 or S_71 = 1; otherwise 0
   inputs: erk12 (activates), nuc_p38 (activates)
   Erk12 or nuc_p38 can each independently activate cebpb [1].
- mkp1: level 1 if S_36 = 1; otherwise 0
   inputs: ap1 (activates)
   Mkp1 is activated by ap1 [1].
- sap1: level 1 if S_71 = 1 or S_55 = 1 or S_22 = 1; otherwise 0
   inputs: erk12 (activates), jnk (activates), nuc_p38 (activates)
   SAP1 can be activated by erk12, jnk or nuc_p38 [1].
- il1r1: level 1 if S_34 = 1 and not (S_30 = 1); otherwise 0
   inputs: il1ra (inhibits), dum_il1_r1 (activates)
   Dum_il_r1 is an activator of il1r, while il1ra is an inhibitor of il1r1 and is dominant over the activator [1].
- mek1: level 1 if S_99 = 1; otherwise 0
   inputs: tpl2 (activates)
   TPL2 activates MEK1 [1].
- erk12: level 1 if S_70 = 1 and not (S_67 = 1); otherwise 0
   inputs: mkp1 (inhibits), mek1 (activates)
   Erk12 is activated by mek1, and deactivated by mkp1 [1].
- tdum_mkp1_p38_jnk_erk12: level 1 if S_67 = 1; otherwise 0
   inputs: mkp1 (activates)
   MKP1 activates tdum_mkp1_p38_jnk_erk12 [1].
- nfkb: level 1 if S_10 = 1 and S_118 = 1 and not (S_102 = 1); otherwise 0
   inputs: p50 (activates), p65 (activates), ikba (inhibits)
   p50 and p65 are both required to activate NF-KB. IkBa is an inhibitor of NF-KB and is dominant over the activators [1].
- mek6: level 1 if S_94 = 1 or S_6 = 1; otherwise 0
   inputs: mekk3 (activates), tak1_tab (activates)
   Mek6 can be activated by mekk3 or Tak1_tab [1].
- il1rc: level 1 if S_69 = 1 and not (S_59 = 1 or S_51 = 1); otherwise 0
   inputs: il1r1 (activates), il1r2 (inhibits), sil1r12 (inhibits)
   IL1r1 is an activator of il1rc, while il1r2 and sil1r12 are both inhibitors of il1rc. Both inhibitors are dominant over il1r1 [1].
- irak1_ub: level 1 if S_80 = 1 and S_75 = 1; otherwise 0
   inputs: pellino (activates), trika1 (activates)
   Trika1 and pellino are both required for irak1_ub [1].
- dum_ikkab_nemo_akt_or_ck2_p65: level 1 if S_106 = 1 or S_20 = 1 and S_91 = 1; otherwise 0
   inputs: ikkab_nemo (activates), ck2 (activates), akt (activates)
   IL-1 mediates the regulatory S536- phosphorylation within the C-terminal transactivation domain 1 (TAD1) of p65 IKK?-dependently (and via additional kinases, which may act redundantly), increasing its transcriptional activity (as shown in in HeLa
- pellino: level 1 if S_110 = 1 or S_40 = 1; otherwise 0
   inputs: irak4 (activates), irak1 (activates)
   IRAK1 or IRAK4 can each activate pellino [1].
- cyt_p38: level 1 if S_101 = 1 and S_22 = 1; otherwise 0
   inputs: mk2 (activates), nuc_p38 (activates)
   MK2 and Nuc_p38 are both required for activation of cyt_p38 [1].
- ksrp: level 1 if not (S_81 = 1); otherwise 0
   inputs: cyt_p38 (inhibits)
   Ksrp is deactivated by cyt_p38 [1].
- dum_cebp_il1ra: level 1 if S_1 = 1 or S_66 = 1; otherwise 0
   inputs: cebpd (activates), cebpb (activates)
   Cebpb and Cepbd can each activate dum_cebp_il1ra [1].
- traf6: level 1 if S_110 = 1; otherwise 0
   inputs: irak1 (activates)
   Irak1 activates Traf6 [1].
- irs1_ps: level 1 if S_71 = 1 or S_32 = 1 or S_55 = 1; otherwise 0
   inputs: erk12 (activates), jnk (activates), ikkb_a (activates)
   Irs1_ps can be activated by erk12, ikkb_a or jnk [1].
- tdum_hsp27_ps_traf6_ub: level 1 if S_65 = 1; otherwise 0
   inputs: hsp27_ps (activates)
   hsp27_ps activates tdum_hsp27_ps_traf6_ub [1].
- il1b: level 1 if S_51 = 1; otherwise 0
   inputs: sil1r12 (activates)
   Soluble IL-1RII activates  IL-1b [1].
- mek3: level 1 if S_6 = 1 or S_94 = 1; otherwise 0
   inputs: mekk3 (activates), tak1_tab (activates)
   MEKK3 or Tak1_tab can each activate mek3 [1].
- ttp: level 1 if not (S_101 = 1); otherwise 0
   inputs: mk2 (inhibits)
   MK2 is a negative regulator of TTP [1].
- akt: level 1 if S_107 = 1 and S_12 = 1 and S_61 = 1; otherwise 0
   inputs: mtorc2 (activates), pip3 (activates), pdk1 (activates)
   Pip3, PDK1, and mTOR2 are all required for activation of akt [1].
- myd88: level 1 if S_77 = 1; otherwise 0
   inputs: il1rc (activates)
   Il1rc activates myd88 [1].
- nalp_infl: level 1 if not (S_71 = 1); otherwise 0
   inputs: erk12 (inhibits)
   ERK1/2 is an inhibitor of nalp_infl [1].
- mekk3: level 1 if S_15 = 1 or S_84 = 1; otherwise 0
   inputs: traf6 (activates), traf6_ub (activates)
   Traf6 and traf6_ub  can each independently activate mekk3 [1].
- irak2: level 1 if S_40 = 1 and S_92 = 1 and S_57 = 1 and not (S_52 = 1); otherwise 0
   inputs: irak4 (activates), myd88 (activates), irak1c (inhibits), tollip (activates)
   Irak4, myd88, and tollip are all required for activation of irak2. Irak1c inhibits irak2 and is dominant over all activators [1].
- il1b_new: level 1 if S_56 = 1 and S_93 = 1; otherwise 0
   inputs: nalp_infl (activates), pro_il1b (activates)
   Il1b_new is activated by nalp_infl and pro_il1b [1].
- cjun_gene: level 1 if S_104 = 1; otherwise 0
   inputs: msk1 (activates)
   MSK1 activates cJun_gene [1].
- nik: level 1 if S_6 = 1; otherwise 0
   inputs: tak1_tab (activates)
   TAK1 activates NIK [1].
- tpl2: level 1 if S_43 = 1 and S_85 = 1 and not (S_3 = 1 or S_116 = 1); otherwise 0
   inputs: tpl2_degr (inhibits), src (activates), abin2 (activates), p105 (inhibits)
   TPL2 is activated by abin2 and src. p105 and tpl2_degr are negative regulators of tpl2 and are dominant over the positive regulators [1].
- il1a: level 1 if S_51 = 1; otherwise 0
   inputs: sil1r12 (activates)
   sil1r12 activates il1ra [1].
- mk2: level 1 if S_22 = 1; otherwise 0
   inputs: nuc_p38 (activates)
   Mk2 is activated by nuc_p38 [1].
- ikba: level 1 if S_73 = 1 or not (S_103 = 1 or S_50 = 1 or S_73 = 1); otherwise 0
   inputs: ikba_degr (inhibits), ikba_diss (activates), nfkb (activates)
   IKBA is activated by NFKB. IKBA can be deactivated by the presence of IKBA dissolution and IKBA degradation. The joint activity of the negative regulators is dominant over the activator  [1].
- ikba_degr: level 1 if S_32 = 1 or S_106 = 1 or S_45 = 1 and S_98 = 1; otherwise 0
   inputs: ikkb_a (activates), nik (activates), ikkaa (activates), ck2 (activates)
   IKBa can be activated by CK2 or IKBa independently, or by the activity of both IKKAa and nik [1].
- msk1: level 1 if S_71 = 1 or S_22 = 1; otherwise 0
   inputs: erk12 (activates), nuc_p38 (activates)
   MSK1 can be activated by nuc_p38 or ERK12 [1].
- tdum_il1r2_il1rc: level 1 if S_59 = 1; otherwise 0
   inputs: il1r2 (activates)
   il1r2 activates tdum_il1r2_il1rc [1].
- ikkaa_nemo: level 1 if S_29 = 1 and S_23 = 1; otherwise 0
   inputs: ikka (activates), nemo (activates)
   IKKa and NEMO are both required to activate ikkaa_nemo [1].
- cox2: level 1 if S_36 = 1 or S_27 = 1 or S_73 = 1 or S_11 = 1; otherwise 0
   inputs: ap1 (activates), cjun (activates), nfkb (activates), dum_cebp_cox2 (activates)
   Cox2 can be activated by AP1, cJun, dum_cebp_cox2 or NFKB [1].
- irak1: level 1 if S_40 = 1 and S_92 = 1 and S_57 = 1 and not (S_52 = 1 or S_41 = 1); otherwise 0
   inputs: irakm (inhibits), irak4 (activates), myd88 (activates), irak1c (inhibits), tollip (activates)
   Irak4, myd88, and tollip are all required for the activation of irak1. Irak-m and irak-c are both inhibitors of irak1 and are both dominant over the activators [1].
- atf2: level 1 if S_22 = 1 or S_55 = 1 or S_71 = 1; otherwise 0
   inputs: erk12 (activates), jnk (activates), nuc_p38 (activates)
   Erk12, jnk or nuc_p38 can activate ATF2 [1].
- nc_nfkb_pathway: level 1 if S_98 = 1 and S_45 = 1; otherwise 0
   inputs: nik (activates), ikkaa (activates)
   NIK and IKKaa are required to activate nc_nfkb_pathway [1].
- gsk3: level 1 if not (S_91 = 1); otherwise 0
   inputs: akt (inhibits)
   Gsk3 is inactivated by akt [1].
- lbp: level 1 if S_66 = 1 and S_36 = 1; otherwise 0
   inputs: ap1 (activates), cebpb (activates)
   AP1 and CEBPB are both required to activate lbp [1].
- p105: level 1 if not (S_14 = 1); otherwise 0
   inputs: p105_degr (inhibits)
   p105 is negatively regulated by p105_degr [1].
- ikkbb_nemo: level 1 if S_76 = 1 and S_23 = 1; otherwise 0
   inputs: ikkb (activates), nemo (activates)
   Ikkab_nemo is activated by the presence of ikkb and nemo [1].
- p65: level 1 if S_79 = 1 and not (S_13 = 1); otherwise 0
   inputs: socs1 (inhibits), dum_ikkab_nemo_akt_or_ck2_p65 (activates)
   dum_ikkab_nemo_akt_or_ck2_p65 activates p65, while SOCS1 inactivates p65 and is dominant over dum_ikkab_nemo_akt_or_ck2_p65 [1].